RutR regulon
Caulobacter segnis ATCC 21756, RegPrecise 3

Biological process: Pyrimidine utilization
Effector: Uracil
Regulator family: TetR
Regulator locus tag: Cseg_2077
Regulog: RutR - Caulobacterales
Regulator type: Transcription factor
Regulation mode: repressor
Size: 5 genes in 2 operons
Method: comparative genomics reconstruction; positions are relative to the first gene's start codon

Regulated operons:
- rutR. Site: GTTTGACCAAATGGTCCAAA at -31 (score 6.1). Genes: rutR (Cseg_2077): Transcriptional regulator RutR of pyrimidine catabolism, TetR family.
- rutB-rutC-rutD-rutA. Site: TTTGGACCATTTGGTCAAAC at -98 (score 5.9). Genes: rutB (Cseg_2078): Peroxyureidoacrylate / ureidoacrylate amido hydrolase; rutC (Cseg_2079): Aminoacrylate peracid reductase; rutD (Cseg_2080): Aminoacrylate hydrolase; rutA (Cseg_2081): Pyrimidine oxygenase.
